Possible Homo sapiens genes, matched automatically to the figure's text: IRS4, IRS1, IRS2, PDK1, PTEN, MTOR

Paper: PMC196255
Pathway figure: Control of cell number by Drosophila FOXO: downstream and  feedback regulation of the insulin receptor pathway
